GSTA5
Organism: Homo sapiens
Identifier: Q7RTV2
Protein name: Glutathione S-transferase A5

Regulation collected from pathway and interaction resources:
1. Binding partners, no direction known: GSTA2 [HINT, HuRI, IntAct; PMID 33961781, 32296183]

Intercellular roles and location: intracellular